UDP-N-acetyl-alpha-D-glucosamine biosynthesis in Aeromonas hydrophila subsp. hydrophila (strain ATCC 7966 / DSM 30187 / BCRC 13018 / CCUG 14551 / JCM 1027 / KCTC 2358 / NCIMB 9240 / NCTC 8049)

Class: Nucleotide-sugar biosynthesis

Sub-pathway: N-acetyl-alpha-D-glucosamine 1-phosphate from alpha-D-glucosamine 6-phosphate (route II)
Step 2 of 2: Bifunctional protein GlmU, gene glmU (AHA_4260), UniProt A0KQX6, EC 2.7.7.23, 2.3.1.157
  alpha-D-glucosamine 1-phosphate + acetyl-CoA = N-acetyl-alpha-D-glucosamine 1-phosphate + CoA + H(+) [RHEA:13725]
  N-acetyl-alpha-D-glucosamine 1-phosphate + UTP + H(+) = UDP-N-acetyl-alpha-D-glucosamine + diphosphate [RHEA:13509]
  Cofactors: Mg(2+)
  Location: Cytoplasm
  Evidence for the pathway: by sequence model

Sub-pathway: UDP-N-acetyl-alpha-D-glucosamine from N-acetyl-alpha-D-glucosamine 1-phosphate
Step 1 of 1: Bifunctional protein GlmU, gene glmU (AHA_4260), UniProt A0KQX6, EC 2.7.7.23, 2.3.1.157
  alpha-D-glucosamine 1-phosphate + acetyl-CoA = N-acetyl-alpha-D-glucosamine 1-phosphate + CoA + H(+) [RHEA:13725]
  N-acetyl-alpha-D-glucosamine 1-phosphate + UTP + H(+) = UDP-N-acetyl-alpha-D-glucosamine + diphosphate [RHEA:13509]
  Cofactors: Mg(2+)
  Location: Cytoplasm
  Function: Catalyzes the last two sequential reactions in the de novo biosynthetic pathway for UDP-N-acetylglucosamine (UDP-GlcNAc). The C-terminal domain catalyzes the transfer of acetyl group from acetyl coenzyme A to glucosamine-1-phosphate (GlcN-1-P) to produce N-acetylglucosamine-1-phosphate (GlcNAc-1-P), which is converted into UDP-GlcNAc by the transfer of uridine 5-monophosphate (from uridine 5-triphosphate), a reaction catalyzed by the N-terminal domain.
  Evidence for the pathway: by sequence model
